ketogenesis

Source: MetaCyc pathway diagram

Processes:
1. 2 acetyl-CoA <=> acetoacetyl-CoA + coenzyme A
   catalysed by: acetoacetyl-CoA thiolase; acetyl-CoA C-acetyltransferase; mitochondrial acetyl-CoA acetyltransferase (needs or is activated by Na+ [mitochondrial matrix], K+ [mitochondrial matrix]); PhaA; cytosolic acetyl-CoA acetyltransferase; BktB; AtoB (inhibited by acetoacetyl-CoA); PhbA; Thl (inhibited by iodoacetamide, butanoyl-CoA, ATP, coenzyme A, 5,5'-dithio-bis-2-nitrobenzoate); MvaE (inhibited by coenzyme A); acetyl-CoA acetyltransferase; Erg10
2. acetoacetyl-CoA + H2O + acetyl-CoA => H+ + HMG-CoA + coenzyme A
   catalysed by: hydroxymethylglutaryl CoA synthase; mitochondrial hydroxymethylglutaryl-CoA synthase; hydroxymethylglutaryl-CoA synthase; hydroxymethyl glutaryl-CoA synthase; MvaS
3. HMG-CoA => acetoacetate + acetyl-CoA
   catalysed by: HL; MvaB (needs or is activated by Mn2+, Mg2+, Cu2+) (inhibited by o-phenanthroline); LiuE
4. NADH + H+ + acetoacetate => (R)-3-hydroxybutanoate + NAD+
   catalysed by: BDH; 3-hydroxybutyrate dehydrogenase type 2
5. H+ + acetoacetate => acetone + CO2
   catalysed by: Adc (inhibited by p-chloromercuriphenylsulfonate, dodecyl sulfate, acetylpyruvate, acetylacetone, 5-nitrosalicylaldehyde, acetonylphosphonate, 2-oxopropane sulfonate, 2,4-dinitrophenyl propanoate, benzoylacetone, borohydride, hydrogen cyanide); acetoacetate decarboxylase

Identifier: PWY66-367
